Type: chemical
Organism: Homo sapiens

Targets:
1. [this chemical] down-regulates MTOR by chemical inhibition. PMID 21081844

Regulator: Temsirolimus
Identifier: CHEBI:79699